ModelSEED biochemistry: compounds

N-(Tetradecanoyl)-sphing-4-enine (cpd09718): formula C32H63NO3, charge 0, mass 509.0; SMILES CCCCCCCCCCCCC/C=C/[C@@H](O)[C@H](CO)NC(=O)CCCCCCCCCCCCC; InChIKey ZKRPGPZHULJLKJ-JHRQRACZSA-N; synonyms C14 Cer; Cer(d18:1/14:0); N-(myristoyl)ceramide; N-(tetradecanoyl)ceramide; N-(tetradecanoyl)sphing-4-enine; N-[(2S,3R,4E)-1,3-dihydroxyoctadec-4-en-2-yl]tetradecanamide; N-myristoylsphing-4-enine; N-myristoylsphingosine; KEGG C13916; ChEBI 72957; reaction: H2O + N-(Tetradecanoyl)-sphing-4-enine <=> Sphingoid + Myristic acid (rxn51360)
Ml4Cer (cpd09720): formula C45H79N2O23R, charge 0, mass 1016.0; SMILES *C(=O)N[C@@H](CO[C@@H]1O[C@H](CO)[C@@H](O[C@@H]2O[C@H](CO)[C@@H](O)[C@H](O[C@H]3O[C@H](CO)[C@@H](O)[C@H](O)[C@@H]3O[C@@H]3O[C@H](CO)[C@@H](O)[C@H](O)[C@H]3NC(C)=O)[C@@H]2O)[C@H](O)[C@H]1O)[C@H](O)/C=C/CCCCCCCCCCCCC; synonyms GlcNAc-beta1->2Man-alpha1->3Man-beta1->4Glc-beta1->1'Cer; KEGG C13920
II2Xylbeta-Ml4Cer (cpd09721): formula C50H87N2O27R, charge 0, mass 1148.0; SMILES *C(=O)N[C@@H](CO[C@@H]1O[C@H](CO)[C@@H](O[C@@H]2O[C@H](CO)[C@@H](O)[C@H](O[C@H]3O[C@H](CO)[C@@H](O)[C@H](O)[C@@H]3O[C@@H]3O[C@H](CO)[C@@H](O)[C@H](O)[C@H]3NC(C)=O)[C@@H]2O[C@@H]2OC[C@@H](O)[C@H](O)[C@H]2O)[C@H](O)[C@H]1O)[C@H](O)/C=C/CCCCCCCCCCCCC; synonyms GlcNAc-beta1->2Man-alpha1->3(Xyl-beta1-2)Man-beta1->4Glc-beta1- >1'Cer; GlcNAc-beta1->2Man-alpha1->3(Xyl-beta1-2)Man-beta1->4Glc-beta1->1'Cer; KEGG C13921
Ar4Cer (cpd09722): formula C47H82N3O23R, charge 0, mass 1057.0; SMILES *C(=O)N[C@@H](CO[C@@H]1O[C@H](CO)[C@@H](O[C@@H]2O[C@H](CO)[C@@H](O)[C@H](O[C@@H]3O[C@H](CO)[C@@H](O[C@@H]4O[C@H](CO)[C@H](O)[C@H](O)[C@H]4NC(C)=O)[C@H](O)[C@H]3NC(C)=O)[C@@H]2O)[C@H](O)[C@H]1O)[C@H](O)/C=C/CCCCCCCCCCCCC; synonyms GalNAc-beta1->4GlcNAc-beta1->3Man-beta1->4Glc-beta1->1'Cer; KEGG C13922
Ar5Cer (cpd09723): formula C55H95N4O28R, charge 0, mass 1260.0; SMILES *C(=O)N[C@@H](CO[C@@H]1O[C@H](CO)[C@@H](O[C@@H]2O[C@H](CO)[C@@H](O)[C@H](O[C@@H]3O[C@H](CO)[C@@H](O[C@@H]4O[C@H](CO)[C@H](O[C@H]5O[C@H](CO)[C@H](O)[C@H](O)[C@H]5NC(C)=O)[C@H](O)[C@H]4NC(C)=O)[C@H](O)[C@H]3NC(C)=O)[C@@H]2O)[C@H](O)[C@H]1O)[C@H](O)/C=C/CCCCCCCCCCCCC; synonyms GalNAc-alpha1->4GalNAc-beta1->4GlcNAc-beta1->3Man-beta1->4Glc-beta1- >1'Cer; GalNAc-alpha1->4GalNAc-beta1->4GlcNAc-beta1->3Man-beta1->4Glc-beta1->1'Cer; KEGG C13923
iGb3Cer (cpd09724): formula C37H66NO18R, charge 0, mass 813.0; SMILES *C(=O)N[C@@H](CO[C@@H]1O[C@H](CO)[C@@H](O[C@@H]2O[C@H](CO)[C@H](O)[C@H](O[C@H]3O[C@H](CO)[C@H](O)[C@H](O)[C@H]3O)[C@H]2O)[C@H](O)[C@H]1O)[C@H](O)/C=C/CCCCCCCCCCCCC; synonyms (Gal)2 (Glc)1 (Cer)1; Gal-alpha1->3Gal-beta1->4Glc-beta1->1'Cer; Galalpha(1-3)Galbeta(1-4)GlcbetaCer; Galalpha1-3Galbeta1-4GlcbetaCer; Isoglobotriglycosylceramide; N-[(2S,3R,4E)-1-{[alpha-D-galactopyranosyl-(1->3)-beta-D-galactopyranosyl-(1->4)-beta-D-glucopyranosyl]oxy}-3-hydroxyoctadec-4-en-2-yl]alkanamide; alpha-D-Gal-(1->3)-beta-D-Gal-(1->4)-beta-D-Glc-(1<->1')-Cer; alpha-D-Gal-(1->3)-beta-D-Gal-(1->4)-beta-D-Glc-Cer; KEGG C13924; ChEBI 52570; reaction: LacCer + UDP-D-galactopyranose <=> UDP + H+ + iGb3Cer (rxn51472)
iGb4Cer (cpd09725): formula C45H79N2O23R, charge 0, mass 1016.0; SMILES *C(=O)N[C@@H](CO[C@@H]1O[C@H](CO)[C@@H](O[C@@H]2O[C@H](CO)[C@H](O)[C@H](O[C@H]3O[C@H](CO)[C@H](O)[C@H](O[C@@H]4O[C@H](CO)[C@H](O)[C@H](O)[C@H]4NC(C)=O)[C@H]3O)[C@H]2O)[C@H](O)[C@H]1O)[C@H](O)/C=C/CCCCCCCCCCCCC; synonyms GalNAc-beta1->3Gal-alpha1->3Gal-beta1->4Glc-beta1->1'Cer; KEGG C13925
iGb5Cer (cpd09726): formula C53H92N3O28R, charge 0, mass 1219.0; SMILES *C(=O)N[C@@H](CO[C@@H]1O[C@H](CO)[C@@H](O[C@@H]2O[C@H](CO)[C@H](O)[C@H](O[C@H]3O[C@H](CO)[C@H](O)[C@H](O[C@@H]4O[C@H](CO)[C@H](O)[C@H](O[C@H]5O[C@H](CO)[C@H](O)[C@H](O)[C@H]5NC(C)=O)[C@H]4NC(C)=O)[C@H]3O)[C@H]2O)[C@H](O)[C@H]1O)[C@H](O)/C=C/CCCCCCCCCCCCC; synonyms GalNAc-alpha1->3GalNAc-beta1->3Gal-alpha1->3Gal-beta1->4Glc-beta1- >1'Cer; GalNAc-alpha1->3GalNAc-beta1->3Gal-alpha1->3Gal-beta1->4Glc-beta1->1'Cer; KEGG C13926
Argiopin (cpd09727): formula C29H56N10O6, charge 4, mass 640.0; SMILES NC(=[NH2+])NCCC[C@H]([NH3+])C(=O)NCCC[NH2+]CCC[NH2+]CCCCCNC(=O)[C@H](CC(N)=O)NC(=O)Cc1ccc(O)cc1O; InChIKey FTNICLJXPYLDAH-GOTSBHOMSA-R; synonyms Argiotoxin 636; KEGG C13927
Argiopinin III (cpd09728): formula C31H57N11O5, charge 4, mass 663.0; SMILES NC(=[NH2+])NCCC[C@H]([NH3+])C(=O)NCCC[NH2+]CCC[NH2+]CCCCCNC(=O)[C@H](CC(N)=O)NC(=O)Cc1c[nH]c2cccc(O)c12; InChIKey ONYMEUPDKAAGRV-UPVQGACJSA-R; synonyms Argiotoxin 659; KEGG C13929
JSTX-3 (cpd09729): formula C27H50N7O6, charge 3, mass 568.0; SMILES NC(=O)C[C@H](NC(=O)Cc1ccc(O)cc1O)C(=O)NCCCCCNC(=O)CC[NH2+]CCCC[NH2+]CCC[NH3+]; InChIKey SJLRBGDPTALRDM-QFIPXVFZSA-Q; synonyms Joro spider toxin; KEGG C13931
Ruthenium red (cpd09730): formula H56Cl6N14O2Ru3, charge 14, mass 573.0; SMILES [NH4+].[NH4+].[NH4+].[NH4+].[NH4+].[NH4+].[NH4+].[NH4+].[NH4+].[NH4+].[NH4+].[NH4+].[NH4+].[NH4+].[Cl-].[Cl-].[Cl-].[Cl-].[Cl-].[Cl-].[Ru][O--][Ru+10][O--][Ru]; InChIKey MZFCIEGIRZGBMQ-UHFFFAOYSA-V; KEGG C13932
PGL3a (cpd09731): formula C63H121N2O21P, charge 0, mass 1272.0; SMILES CCCCCCCCCCCCC/C=C/[C@@H](O)[C@H](CO[C@@H]1O[C@H](CO[C@@H]2O[C@H](COP(=O)([O-])OCC[N+](C)(C)C)[C@H](O[C@H]3O[C@H](CO)[C@@H](O)[C@H](O)[C@@H]3O)[C@H](O)[C@H]2O)[C@H](O)[C@H](O)[C@H]1O)NC(=O)CCCCCCCCCCCCCCCCCCCCC; InChIKey UNKZFZXETDVKBY-ZOFYPJTFSA-N; synonyms Cholinephosphorylmannosylneogalabiaosylceramide; KEGG C13937, G12770
PGL3b (cpd09732): formula C63H121N2O21P, charge 0, mass 1272.0; SMILES CCCCCCCCCCCCC/C=C/[C@@H](O)[C@H](CO[C@@H]1O[C@H](CO[C@@H]2O[C@H](CO[C@@H]3O[C@H](COP(=O)([O-])OCC[N+](C)(C)C)[C@H](O)[C@H](O)[C@H]3O)[C@H](O)[C@H](O)[C@H]2O)[C@H](O)[C@H](O)[C@H]1O)NC(=O)CCCCCCCCCCCCCCCCCCCCC; InChIKey NOMMSPDMDKUROE-YIMSBROXSA-N; synonyms Cholinephosphorylneogalatriaosylceramide; KEGG C13938, G12771
Sennoside (cpd09733): formula C42H34O20, charge -4, mass 860.0; SMILES O=C([O-])c1cc(O)c2c(=O)c3c(O[C@@H]4O[C@H](CO)[C@@H](O)[C@H](O)[C@H]4O)cccc3[c-](-[c-]3c4cc(C(=O)[O-])cc(O)c4c(=O)c4c(O[C@@H]5O[C@H](CO)[C@@H](O)[C@H](O)[C@H]5O)cccc43)c2c1; InChIKey JZNWYXFKJAPXMZ-VZZBSESQSA-L; synonyms Sennoside A&B; KEGG C13940
2-Oxodecanoate (cpd09734): formula C10H17O3, charge -1, mass 185.0; SMILES CCCCCCCCC(=O)C(=O)[O-]; InChIKey JBFDBSZCFDASAE-UHFFFAOYSA-M; synonyms 2-Oxodecanoic acid; KEGG C13945
2-Methoxy-6Z-hexadecenoate (cpd09735): formula C17H31O3, charge -1, mass 283.0; SMILES CCCCCCCCC/C=C\CCCC(OC)C(=O)[O-]; InChIKey KGJRSNOTKLROQM-QXMHVHEDSA-M; synonyms (6Z)-2-Methoxyhexadecenoic acid; 2-Methoxy-6Z-hexadecenoic acid; KEGG C13946
2-Methoxyhexadecanoate (cpd09736): formula C17H33O3, charge -1, mass 285.0; SMILES CCCCCCCCCCCCCCC(OC)C(=O)[O-]; InChIKey YNBIUHDYZWCBSF-UHFFFAOYSA-M; synonyms 2-Methoxyhexadecanoic acid; KEGG C13947
16-Fluoropalmitic acid (cpd09737): formula C16H30FO2, charge -1, mass 273.0; SMILES O=C([O-])CCCCCCCCCCCCCCCF; InChIKey PNNLLDRVJFDXNL-UHFFFAOYSA-M; synonyms 16-Fluorohexadecanoic acid; KEGG C13948
9-Chloro-10-hydroxypalmitate (cpd09738): formula C16H30ClO3, charge -1, mass 305.0; SMILES CCCCCCC(O)C(Cl)CCCCCCCC(=O)[O-]; InChIKey YTOQELMVXKVDDX-UHFFFAOYSA-M; synonyms 9-Chloro-10-hydroxyhexadecanoic acid; 9-Chloro-10-hydroxypalmitic acid; KEGG C13949
12-Nitro-9Z,12Z-octadecadienoate (cpd09740): formula C18H30NO4, charge -1, mass 324.0; SMILES CCCCC/C=C(\C/C=C\CCCCCCCC(=O)[O-])[N+](=O)[O-]; InChIKey ZYFTUIURWQWFKQ-QIAGQCQHSA-M; synonyms (9Z,12E)-12-Nitrooctadeca-9,12-dienoic acid; (9Z,12Z)-12-Nitrooctadeca-9,12-dienoic acid; 12-Nitro-9-cis,12-cis-octadecadienoic acid; 12-Nitro-9Z,12Z-octadecadienoic acid; 12-Nitrolinoleic acid; KEGG C13958
Chloramphenicol sodium succinate (cpd09742): formula C15H15Cl2N2NaO8, charge 0, mass 23.0; SMILES O=C([O-])CCC(=O)OC[C@@H](NC(=O)C(Cl)Cl)[C@H](O)c1ccc([N+](=O)[O-])cc1.[Na+]; InChIKey RPLOPBHEZLFENN-HTMVYDOJSA-M; KEGG C13962
Fosfomycin calcium (cpd09744): formula C3H6CaO4P, charge 1, mass 136.0; SMILES C[C@@H]1O[C@@H]1P(=O)([O-])O.[Ca+2]; InChIKey YMZJBJPWTXJQMR-LJUKVTEVSA-M; synonyms Calcium phosphomycin; KEGG C13964
Carbenicillin sodium (cpd09746): formula C17H15N2Na2O6S, charge -1, mass 376.0; SMILES CC1(C)S[C@@H]2[C@H](N=C([O-])C(C(=O)[O-])c3ccccc3)C(=O)N2[C@H]1C(=O)[O-].[Na+].[Na+]; InChIKey RTYJTGSCYUUYAL-YCAHSCEMSA-K; synonyms Carbenicillin disodium; KEGG C13967
Cefamandole sodium (cpd09747): formula C18H16N6NaO5S2, charge -1, mass 23.0; SMILES Cn1nnnc1SCC1=C(C(=O)[O-])N2C(=O)[C@@H](N=C([O-])[C@H](O)c3ccccc3)[C@H]2SC1.[Na+]; InChIKey OJMNTWPPFNMOCJ-CFOLLTDRSA-L; KEGG C13968
Meticillin sodium (cpd09749): formula C17H20N2NaO7S, charge -1, mass 379.0; SMILES COc1cccc(OC)c1C([O-])=N[C@@H]1C(=O)N2[C@@H]1SC(C)(C)[C@@H]2C(=O)[O-].O.[Na+]; InChIKey NRZPASQBOYNGHR-HWROMZCQSA-L; synonyms Methicillin sodium; Sodium methicillin monohydrate; KEGG C13973
Carfecillin sodium (cpd09750): formula C23H20N2NaO6S, charge -1, mass 23.0; SMILES CC1(C)S[C@@H]2[C@H](N=C([O-])C(C(=O)Oc3ccccc3)c3ccccc3)C(=O)N2[C@H]1C(=O)[O-].[Na+]; InChIKey JXSBZDNBNJTHBJ-JPZUGYNPSA-L; synonyms Carbenicillin phenyl sodium; KEGG C13976
Talampicillin hydrochloride (cpd09751): formula C24H24ClN3O6S, charge 0, mass 481.0; SMILES CC1(C)S[C@@H]2[C@H](NC(=O)[C@H]([NH3+])c3ccccc3)C(=O)N2[C@H]1C(=O)OC1OC(=O)c2ccccc21.[Cl-]; InChIKey PAZSYTCTHYSIAO-WVFSJLEKSA-N; KEGG C13978
Hetacillin potassium (cpd09752): formula C19H22KN3O4S, charge 0, mass 388.0; SMILES CC1(C)S[C@@H]2[C@H](N3C(=O)[C@@H](c4ccccc4)NC3(C)C)C(=O)N2[C@H]1C(=O)[O-].[K+]; InChIKey QRSPJBLLJXVPDD-XFAPPKAWSA-M; KEGG C13980
Ciprofloxacin hydrochloride (cpd09753): formula C17H20ClFN3O4, charge -1, mass 330.0; SMILES O.O=C([O-])c1cn(C2CC2)c2cc(N3CC[NH2+]CC3)c(F)cc2c1=O.[Cl-]; InChIKey ARPUHYJMCVWYCZ-UHFFFAOYSA-M; synonyms Ciprofloxacin hydrochloride monohydrate; KEGG C13993
Sulbactam sodium (cpd09754): formula C8H10NNaO5S, charge 0, mass 23.0; SMILES CC1(C)[C@H](C(=O)[O-])N2C(=O)C[C@H]2S1(=O)=O.[Na+]; InChIKey NKZMPZCWBSWAOX-IBTYICNHSA-M; KEGG C14001
Lincomycin hydrochloride (cpd09755): formula C18H37ClN2O7S, charge 0, mass 406.0; SMILES CCC[C@@H]1C[C@@H](C(=O)N[C@@H]([C@H]2O[C@H](SC)[C@H](O)[C@@H](O)[C@H]2O)[C@@H](C)O)[NH+](C)C1.O.[Cl-]; InChIKey LFZGYTBWUHCAKF-DCNJEFSFSA-N; synonyms Lincomycin hydrochloride monohydrate; KEGG C14002
Ropivacaine hydrochloride (cpd09756): formula C17H26N2O, charge 0, mass 274.0
Cefotetan sodium (cpd09758): formula C17H13N7Na2O8S4, charge -2, mass 573.0; SMILES CO[C@@]1(N=C([O-])C2SC(=C(C(=N)[O-])C(=O)[O-])S2)C(=O)N2C(C(=O)[O-])=C(CSc3nnnn3C)CS[C@@H]21.[Na+].[Na+]; InChIKey ZQQALMSFFARWPK-GLHLDKNHSA-J; synonyms Cefotetan disodium; KEGG C14007
Cloxacillin sodium (cpd09759): formula C19H18ClN3NaO6S, charge -1, mass 434.0; SMILES Cc1onc(-c2ccccc2Cl)c1C([O-])=N[C@@H]1C(=O)N2[C@@H]1SC(C)(C)[C@@H]2C(=O)[O-].O.[Na+]; InChIKey KCUWTKOTPIUBRI-VICXVTCVSA-L; synonyms Sodium cloxacillin monohydrate; KEGG C14010
FK 037 (cpd09760): formula C19H22N8O10S3, charge -2, mass 618.0; synonyms Cefoselis sulfate; FK037; cefoselis sulfate; MetaCyc CPD0-2612
Diphenhydramine salicylate (cpd09761): formula C24H27NO4, charge 0, mass 392.0; SMILES C[NH+](C)CCOC(c1ccccc1)c1ccccc1.O=C([O-])c1ccccc1O; InChIKey RTSZUSOHOIFYSY-UHFFFAOYSA-N; KEGG C14015
Aerugipen (cpd09762): formula C15H13N2Na2O6S2, charge -1, mass 382.0; SMILES CC1(C)S[C@@H]2[C@H](N=C([O-])[C@H](C(=O)[O-])c3ccsc3)C(=O)N2[C@H]1C(=O)[O-].[Na+].[Na+]; InChIKey ZBBCUBMBMZNEME-QBGWIPKPSA-K; synonyms Ticarcillin disodium; KEGG C14021
Aminosalicylate calcium (cpd09763): formula C14H12N2O6, charge -2, mass 304.0; synonyms Calcium p-aminosalicylate
Trimipramine maleate (cpd09764): formula C24H29N2O4, charge -1, mass 408.0; SMILES CC(CN1c2ccccc2CCc2ccccc21)C[NH+](C)C.O=C([O-])/C=C\C(=O)[O-]; InChIKey YDGHCKHAXOUQOS-BTJKTKAUSA-M; KEGG C14029
Piperacillin (cpd09765): formula C23H26N5O7S, charge -1, mass 516.0; SMILES CCN1CCN(C(=O)N[C@@H](C(=O)N[C@@H]2C(=O)N3[C@@H]2SC(C)(C)[C@@H]3C(=O)[O-])c2ccccc2)C(=O)C1=O; InChIKey IVBHGBMCVLDMKU-GXNBUGAJSA-M; synonyms Piperacillin anhydrous; KEGG C14034; MetaCyc CPD-19952